EC 4.2.3.6: trichodiene synthase

Other names: sesquiterpene cyclase; trichodiene synthetase
Class: Lyases (EC 4.-.-.-) > Carbon-oxygen lyases (EC 4.2.-.-) > Acting on phosphates (EC 4.2.3.-)
Reaction catalysed:
- (2E,6E)-farnesyl diphosphate = trichodiene + diphosphate
Rhea reactions: (2E,6E)-farnesyl diphosphate = trichodiene + diphosphate (RHEA:12052)
Comments:
- Formerly EC 4.1.99.6.
Cofactors recorded on its proteins: Mg(2+) (2), Mn(2+) (2)
Pathways recorded on its proteins:
- Sesquiterpene biosynthesis; trichothecene biosynthesis (18)

Swiss-Prot proteins (18 in 18 organisms):
- Fusarium acaciae-mearnsii: TRI5 (Q7LJR6)
- Fusarium asiaticum: TRI5 (Q8NIH6)
- Fusarium austroamericanum: TRI5 (Q8NIH0)
- Fusarium boothii (Maize ear rot fungus): TRI5 (Q8NIH3)
- Fusarium cerealis (Fusarium crookwellense): TRI5 (Q8NIC1)
- Fusarium cortaderiae: TRI5 (Q7LJF8)
- Fusarium culmorum: TRI5 (Q8NIG9)
- Fusarium meridionale: TRI5 (Q8NIC8)
- Fusarium mesoamericanum: TRI5 (Q8NJA1)
- Fusarium poae: TRI5 (Q00835)
- Fusarium pseudograminearum (Wheat and barley crown-rot fungus): TRI5 (Q8NID7)
- Fusarium sporotrichioides: TRI5 (P13513)
- Gibberella pulicaris: TRI5 (P27679)
- Gibberella zeae (strain ATCC MYA-4620 / CBS 123657 / FGSC 9075 / NRRL 31084 / PH-1) (Wheat head blight fungus) (Fusarium graminearum): TRI5 (Q00909)
- Paramyrothecium roridum (Myrothecium leaf spot fungus) (Myrothecium roridum): TRI5 (O13489)
- Stachybotrys chartarum (Toxic black mold) (Stilbospora chartarum): TRI5 (O59947)
- Trichoderma arundinaceum: TRI5 (G0LES5)
- Trichoderma harzianum (Hypocrea lixii): TRI5 (Q6A1B7)
